# contactin 1
KEGG ortholog K06759
Symbol: CNTN1

[Pathways]
* Cell adhesion molecules (map04514)
* IgSF CAM signaling (map04517)

[Diseases]
* Congenital myopathy (H01810)

[Functional classification]
* KEGG Orthology (KO) > Brite Hierarchies > Protein families: signaling and cellular processes > Cell adhesion molecules
* KEGG Orthology (KO) > Brite Hierarchies > Protein families: signaling and cellular processes > Glycosylphosphatidylinositol (GPI)-anchored proteins
* Cell adhesion molecules > Immunoglobulin superfamily > Contactins
* Glycosylphosphatidylinositol (GPI)-anchored proteins > Others

[Genes in model organisms]
* Homo sapiens (human): CNTN1
* Mus musculus (house mouse): Cntn1
* Rattus norvegicus (rat): Cntn1
* Danio rerio (zebrafish): cntn1a, cntn1b

[References]
* Reid RA et al. Identification and characterization of the human cell adhesion molecule contactin. Brain Res Mol Brain Res 21:1-8 (1994) PMID:8164510
